MNXR189787: phosphatidylinositol-3,4,5-trisphosphate 3-phosphohydrolase

Reaction: Phosphatidylinositol-3,4,5-trisphosphate (MNXM1105915) + H2O (WATER) = 1-Phosphatidyl-D-myo-inositol 4,5-bisphosphate (MNXM1106037) + 2 H(+) (MNXM1) + phosphate (MNXM9)
Mass and charge balanced.
EC numbers: 3.1.3.67 (phosphatidylinositol-3,4,5-trisphosphate 3-phosphatase)

The same reaction in each source database:
- KEGG R04513 (phosphatidylinositol-3,4,5-trisphosphate 3-phosphohydrolase): Phosphatidylinositol-3,4,5-trisphosphate + H2O <=> 1-Phosphatidyl-D-myo-inositol 4,5-bisphosphate + Orthophosphate
